Regulon: QsuR regulon
Organism: Corynebacterium glutamicum ATCC 13032
Source: RegPrecise 3
Regulator type: Transcription factor
Regulation mode: activator
Size: 5 genes in 2 operons
Method: comparative genomics reconstruction; positions are relative to the first gene's start codon
Biological process: Aromatic amino acid metabolism
Effector: Shikimate; Quinate
Regulator family: LysR
Regulator locus tag: cg0500
Regulog: QsuR - Corynebacteriaceae

Regulated operons:
- qsuA-qsuB-qsuC-qsuD. Site: TTTGTACTATAGATCACA at -216 (score 6.3). Genes: qsuA (cg0501): Predicted quinate/shikimate transporter; qsuB (cg0502): 4-hydroxyphenylpyruvate dioxygenase (EC 1.13.11.27); qsuC (cg0503): 3-dehydroquinate dehydratase II (EC 4.2.1.10); qsuD (cg0504): Quinate/shikimate 5-dehydrogenase.
- qsuR. Site: TGTGATCTATAGTACAAA at -77 (score 6.3). Genes: qsuR (cg0500): Quinate and shikimate utilization transcriptional regulator QsuR, LysR family.
